N-(3-hydroxyhexadecanoyl)glycine (cpd34616) in ModelSEED biochemistry

formula C18H34NO4, charge -1, mass 328.471; SMILES CCCCCCCCCCCCCC(O)CC(=O)NCC(=O)[O-]; InChIKey MZUHHHSFDVDBCZ-UHFFFAOYSA-M

Synonyms: N-(3-hydroxypalmitoyl)glycine; commendamide

MetaCyc CPD-21035

Formed in:
- Glycine + CPD-21036 <=> CoA + H+ + N-(3-hydroxyhexadecanoyl)glycine (rxn48253)
- Glycine + R-3-Hydroxypalmitoyl-ACPs <=> H+ + ACP + N-(3-hydroxyhexadecanoyl)glycine (rxn58763)
Consumed in:
- H+ + Palmitoyl-ACP + N-(3-hydroxyhexadecanoyl)glycine <=> ACP + N-[(3-palmitoyloxy)-palmitoyl]glycine (rxn59604)